Gluconeogenesis in Coccidioides immitis (strain RS) (Valley fever fungus)

Class: Carbohydrate biosynthesis

Member: Putative triosephosphate isomerase, gene CIMG_07933, UniProt P0CL22, EC 5.3.1.1
  D-glyceraldehyde 3-phosphate = dihydroxyacetone phosphate [RHEA:18585]
  Location: Cytoplasm
  Evidence for the pathway: by sequence model
